Inhibition of Hh signalling prevents tumourigenesis and CAC progression
Emerging roles of the Hedgehog signalling pathway in inflammatory bowel disease. Zhuo Xie, et al. Cell Death Discov. 2021;7:314. PMC8548344, F3

Shh inhibitors, including cerulenin and itraconazole, play a potent suppressing role on carcinogenesis-associated inflammation by downregulating IL-6, IL-6-associated signal transducer and activator of transcription 3 (STAT3) signalling, and NF-κB-related TNF-α. Moreover, Shh inhibitors induce apoptosis by elevating cleaved caspase-3 and exert an anti-proliferating effect by elevating 15-hydroxyprostaglandin dehydrogenase (15-PGDH), a prostaglandin E2 (PGE2)-degrading and tumour-suppressive enzyme. This subsequently inhibits cyclooxygenase-2 (COX-2). In addition, activation of Hh signalling by TNF-α/NF-κB-generated overexpression of the histone demethylase, JMJD2D, can be impaired by DSS or AOM/DSS and promotes tumourigenesis and CAC metastasis. Blue lines indicate evidence from two separate studies. Arrows, blunt ends, and dotted lines indicate activation, inhibition, and indirect regulatory effects, respectively. 15-PGDH 15-hydroxyprostaglandin dehydrogenase, PGE2 prostaglandin E2, COX-2 cyclooxygenase-2; IL-6 interleukin-6, STAT3 signal transducer and activator of transcription 3, JMJD2D jumonji domain-containing protein 2D, TNF-α/NF-κB Tumour necrosis factor-α/nuclear factor-kappaB.
